Possible Homo sapiens genes, matched automatically to the figure's text: PLCG2, PLCG1, MAP2K2, PLCD1, PLCB4, PLCB3, PLCD4, PLCZ1, PRKAR1A, SH2D4A, PLCB2, PRKACA, PLCE1, MAP2K1, PPP1R1B, PRKACB, CSNK1A1, PRKAR1B, PRKAR2A, MAPK3, MAPK1, PLCD3, PLCB1, PRKACG, PRKAR2B

Caption: This diagram summarizes the switch from dopamine and serotonin mediated transmission (top), to serotonin mediated transmission (bottom) in direct pathway striatal neurons following neonatal 6-OHDA lesions. Within the intact striatum (top), dopamine acting at D1 dopamine receptors, together with serotonin acting at 5-HT4 and 5-HT6 receptors, results in DARPP-32 phosphorylation via cAMP and PKA. Activation of 5-HT2A receptors also leads to DARPP-32 phosphorylation, this time through PLC and casein kinase 1. Although DARPP-32 is not the only target of PKA and PLC, it represents a central regulatory mechanism within striatal projecting neurons, mediating the effects of both dopamine and serotonin ().Following neonatal 6-OHDA lesions (bottom), signaling via dopamine D1 receptors is redundant, as dopamine is absent. Under these conditions, DARPP-32 phosphorylation is under the control of the 5-HT receptors. The post-lesion striatum is characterized by increased 5-HT2A receptor expression and 5-HT axonal hyperinnervation. Both of these alterations are likely to significantly enhance the ability of 5-HT to regulate DARPP-32 phosphorylation and therefore neuronal function. In addition, 5-HT2 receptors couple to the ERK1/2/MAP Kinase pathway, which is crucial for neuronal and synaptic plasticity. This pathway is not used under normal conditions (see top). Activation of ERK1/2 could provide an alternative signaling route to the nucleus, leading to the activation of transcription factors that regulate neuronal gene expression, and ultimately neuronal plasticity. ERK1/2 activation could represent a mechanism which allows direct pathway neurons to adapt and remain functional in the absence of dopamine.
Paper: Plasticity within striatal direct pathway neurons following neonatal dopamine depletion is mediated through a novel functional coupling of serotonin 5-HT2 receptors to the ERK 1/2 Map Kinase pathway. Pierre Brown, et al. J Comp Neurol. ;498(3):415-430. PMC2585776, F8
Pathway figure: Plasticity within striatal direct pathway neurons following neonatal dopamine depletion is mediated through a novel functional coupling of serotonin 5-HT2 receptors to the ERK 1/2 Map Kinase pathway
